6 reactions in ModelSEED biochemistry, ordered through shared intermediates.

1. unnamed reaction (rxn43637): H2O + NAD + Tubulin-acetyl-L-lysine <=> Nicotinamide + BCCP-monomers + O-Acetyl-ADP-ribose
2. Nicotinamide amidohydrolase (rxn00938): H2O + Nicotinamide <=> NH3 + Niacin. EC 3.5.1.19, 3.5.1.4
3. nicotinic acid mononucleotide pyrophosphorylase (rxn08981): H2O + ATP + PRPP + Niacin <=> ADP + Phosphate + PPi + Nicotinate ribonucleotide. EC 2.4.2.11, 6.3.4.21; dG'0 -6.8 +/- 2.1 kcal/mol (dGPredictor)
4. Nicotinate D-ribonucleotide:diphosphate phosphoribosyltransferase (rxn01265): PPi + Nicotinate ribonucleotide <=> H+ + PRPP + Niacin. EC 2.4.2.11; dG'0 -0.2 +/- 0.0 kcal/mol (openTECR)
5. Deamido-NAD+:L-glutamine amido-ligase (AMP-forming) (rxn00190): H2O + ATP + L-Glutamine + Deamido-NAD <=> NAD + PPi + AMP + L-Glutamate + H+. EC 6.3.5.1; dG'0 -9.3 +/- 0.8 kcal/mol (eQuilibrator)
6. ATP:nicotinamide-nucleotide adenylyltransferase (rxn02155): ATP + H+ + Nicotinate ribonucleotide <=> PPi + Deamido-NAD. EC 2.7.7.1, 2.7.7.18; dG'0 -2.1 +/- 1.8 kcal/mol (dGPredictor)

Name of this MetaCyc pathway: NAD salvage pathway V (PNC V cycle)
Classes: NAD Biosynthesis; NAD Metabolism; Cofactor, Prosthetic Group, Electron Carrier, and Vitamin Biosynthesis
Contained in: superpathway of NAD biosynthesis in eukaryotes